Organism: Alkalilimnicola ehrlichii (strain ATCC BAA-1101 / DSM 17681 / MLHE-1)

Sub-pathway: (S)-malate from isocitrate
Step 2 of 2: Malate synthase G, gene glcB (Mlg_1646), UniProt Q0A845, EC 2.3.3.9
  glyoxylate + acetyl-CoA + H2O = (S)-malate + CoA + H(+) [RHEA:18181]
  Cofactors: Mg(2+)
  Location: Cytoplasm
  Evidence for the pathway: by sequence model

Pathway: glyoxylate cycle (carbohydrate metabolism) in Alkalilimnicola ehrlichii (strain ATCC BAA-1101 / DSM 17681 / MLHE-1).
